# chromate transporter
KEGG ortholog K07240
Symbol: chrA

[Functional classification]
- KEGG Orthology (KO) > Brite Hierarchies > Protein families: signaling and cellular processes > Transporters
- Transporters > Other transporters > Electrochemical potential-driven transporters

[Genes in model organisms]
- Bacillus subtilis subsp. subtilis 168: ywrB, ywrA
- Pseudomonas aeruginosa PAO1: PA4289
- Synechocystis sp. PCC 6803: chrA

[Cross-references]
- COG: COG2059
- TC: 2.A.51.1

[References]
- Nies A et al. Nucleotide sequence and expression of a plasmid-encoded chromate resistance determinant from Alcaligenes eutrophus. J Biol Chem 265:5648-53 (1990) PMID:2180932
- Nies DH et al. CHR, a novel family of prokaryotic proton motive force-driven transporters probably containing chromate/sulfate antiporters. J Bacteriol 180:5799-802 (1998) PMID:9791139
